A biochemical reaction

[Equation]
Phenylacetone + NADPH + H+ + Oxygen <=> Benzyl acetate + NADP+ + H2O

[Compounds]
  H2O (C00001, H2O)
  NADPH (C00005, C21H30N7O17P3)
  NADP+ (C00006, C21H29N7O17P3)
  Oxygen (C00007, O2)
  H+ (C00080, H)
  Phenylacetone (C15512, C9H10O)
  Benzyl acetate (C15513, C9H10O2)

[Substrate-product pairs]
  NADPH / NADP+ (RC00001)
  Phenylacetone / Benzyl acetate (RC02071)

Name of this reaction: phenylacetone,NADPH:oxygen oxidoreductase
KEGG reaction R07201

[Enzymes]
  phenylacetone monooxygenase (EC 1.14.13.92)

[Cross-references]
  RHEA: 10127
